An enzyme

Reaction:
  beta-D-4-deoxy-Delta4-GlcAp-(1->4)-beta-D-Glcp-(1->4)-alpha-L-Rhap-(1->3)-D-Glcp + H2O = 5-dehydro-4-deoxy-D-glucuronate + beta-D-Glcp-(1->4)-alpha-L-Rhap-(1->3)-D-Glcp

Reactions in KEGG:
  beta-D-4-Deoxy-Delta4-GlcA-(1->4)-beta-D-Glc-(1->4)-alpha-L-Rha-(1->3)-D-Glc + H2O <=> 5-Dehydro-4-deoxy-D-glucuronate + beta-D-Glc-(1->4)-alpha-L-Rha-(1->3)-D-Glc (R09831)

Substrates:
  beta-D-4-deoxy-Delta4-GlcAp-(1->4)-beta-D-Glcp-(1->4)-alpha-L-Rhap-(1->3)-D-Glcp; H2O

Products:
  5-dehydro-4-deoxy-D-glucuronate; beta-D-Glcp-(1->4)-alpha-L-Rhap-(1->3)-D-Glcp

Name of this enzyme: gellan tetrasaccharide unsaturated glucuronosyl hydrolase
EC 3.2.1.179
Class: Hydrolases > Glycosylases > Glycosidases, i.e. enzymes that hydrolyse O- and S-glycosyl compounds
Systematic name: beta-D-4-deoxy-Delta4-GlcAp-(1->4)-beta-D-Glcp-(1->4)-alpha-L-Rhap-(1->3)-D-Glcp beta-D-4-deoxy-Delta4-GlcAp hydrolase
Also called: UGL (ambiguous); unsaturated glucuronyl hydrolase (ambiguous); gellan tetrasaccharide unsaturated glucuronyl hydrolase

Comment:
  The enzyme releases 4-deoxy-4(5)-unsaturated D-glucuronic acid from oligosaccharides produced by polysaccharide lyases, e.g. the tetrasaccharide beta-D-4-deoxy-Delta4-GlcAp-(1->4)-beta-D-Glcp-(1->4)-alpha-L-Rhap-(1->3)-D-Glcp produced by EC 4.2.2.25, gellan lyase. The enzyme can also hydrolyse unsaturated chondroitin and hyaluronate disaccharides (beta-D-4-deoxy-Delta4-GlcAp-(1->3)-D-GalNAc, beta-D-4-deoxy-Delta4-GlcAp-(1->3)-D-GalNAc6S, beta-D-4-deoxy-Delta4-GlcAp2S-(1->3)-D-GalNAc, beta-D-4-deoxy-Delta4-GlcAp-(1->3)-D-GlcNAc), preferring the unsulfated disaccharides to the sulfated disaccharides.

Orthologs:
  gellan tetrasaccharide unsaturated glucuronyl hydrolase (ugl, K20831)

History:
  EC 3.2.1.179 created 2011, modified 2016

References:
  Itoh T et al. Crystal structure of unsaturated glucuronyl hydrolase, responsible for the degradation of glycosaminoglycan, from Bacillus sp. GL1 at 1.8 A resolution. J Biol Chem 279:31804-12 (2004) PMID:15148314
  Hashimoto W et al. Unsaturated glucuronyl hydrolase of Bacillus sp. GL1: novel enzyme prerequisite for metabolism of unsaturated oligosaccharides produced by polysaccharide lyases. Arch Biochem Biophys 368:367-74 (1999) PMID:10441389
  Itoh T et al. Substrate recognition by unsaturated glucuronyl hydrolase from Bacillus sp. GL1. Biochem Biophys Res Commun 344:253-62 (2006) PMID:16630576
